Candidate Homo sapiens genes, from OCR of the figure and alias matching: EGF, ADAM8, ADAM17, TGFA, SRC, EGFR, TLR4, PTEN, MDM2, MTOR, HIF1A, BAD, GSK3B, PDCD4, DNMT1, SLIT2, E2F1, FHIT, MYC, CDK6, HOXD1, RDX, RHOA, PAH, CDH1, ZEB2, ZEB1, SKP2

Caption: (I) Biogenesis and processing. The pol II enzyme directs the synthesis of primary miRNA transcripts (pri-miRNAs) that are post-transcriptionally modified by the addition of a 5′-cap and a 3′-poly (A) tail and cropped by a dsRNA-specific ribonuclease Drosha/Pasha into the precursor miRNA (pre-miRNA) (70 nt hairpin structure). The pre-miRNA is then transported to the cytoplasm by the nuclear export factor Exportin-5 and then maturated further (into 22 nt structure) by another RNase III enzyme, Dicer. This duplex is unwound, and the complementary strand is subjected to degradation, while the miRNA strand is incorporated into the RNA-induced silencing complex (RISC), which can mediate both translational repression and mRNA transcript cleavage depending on the extent of homology between the miRNA and its target mRNA. (II) The miRNA-binding-mediated mRNA fate. (A) The miRNA that has perfect complementarity to target mRNA, processes the mRNA and leads to its cleavage via the siRNA pathway. The miRNA, which has partial complementary to the mRNA, causes translational inhibition either by (B) inhibiting ribosomal elongation upon recruitment of a protease that degrades the nascent polypeptide chain or, (C) by interacting with RISC and the translation initiation complex protein eIF4E, leading to a ribosome-free miRNA:mRNA structure that is directed to the processing bodies (P-bodies). There it interacts with the Ccr4:Not1 deadenylase complex and usually tends to undergo the miRNA-mediated decay, whereas, in some instances, the mRNA:miRNA complex may be stored in the P-body, and following an appropriate stimulus, might re-enter the cytoplasm for renewed translation. (III) Disruption of miRNA-directed regulation. This is caused by epigenetic/genetic modulations of the miRNA expression levels, defective miRNA-processing apparatus and defective mRNA translational machinery. The loss of tumor suppressor miRNAs may increase the translation of oncogenes, and thus, the formation of oncogenic proteins. On the other hand, upregulation of oncogenic miRNAs may block tumor suppressor genes that further enhance tumor development.
Paper: Smoking and microRNA dysregulation: a cancerous combination. Navneet Momi, et al. Trends Mol Med. ;20(1):10.1016/j.molmed.2013.10.005. PMC3880642, F1
Pathway figure: Smoking and microRNA dysregulation: a cancerous combination
